NECTIN4 (poliovirus receptor-related 4)
Signalling relations curated in SPIKE. Organism: Homo sapiens.

Member of: NECTINs (family)
Interacts with: AFDN (Y2H) [PMID 15811349]; NECTIN1 [PMID 12011057]